# PLCXD3, phosphatidylinositol-specific phospholipase C, X domain containing 3 (Macaca mulatta)

Lipid-related gene in the LIPID MAPS Proteome Database (LMP014618). Gene ID 696385. UniProt G7MV57.

Alternate names: PI-PLC X domain-containing protein 3;
Map Location: chromosome:6
GO function: phosphoric diester hydrolase activity (IEA)
GO process: lipid metabolic process (IEA)
Domains: PLC-like phosphodiesterase, TIM beta/alpha-barrel domain; Phospholipase C, phosphatidylinositol-specific , X domain